RNF112 (Homo sapiens): relations recorded in Comparative Toxicogenomics Database

RNF112 is affected by 2-methylcholine [PMID 21179406]; N-methyl-4-phenylpyridinium [PMID 24810058]; aristolochic acid A [PMID 33212167]; benzo[a]pyrene [PMID 27901495]; bis(2-ethylhexyl) phthalate [PMID 31163220]; dexamethasone [PMID 25047013]; ethylparaben [PMID 37690743]; polychlorobiphenyl [PMID 21334430]; silicon dioxide [PMID 23806026, 25895662]; sulforaphane [PMID 31838189]; tebuconazole [PMID 30458266]; temozolomide [PMID 31758290]; testosterone [PMID 33359661]; valproic acid [PMID 29154799].